clorprenaline
Homo sapiens, Comparative Toxicogenomics Database, MeSH C004350

Clorprenaline results in increased activity of protein:
- ADRB2 (PMID 34601065)

Interactions in context:
- clorprenaline inhibits the reaction [SLC22A2 protein results in increased uptake of 4-(4-dimethylaminostyryl)-1-methylpyridinium] (PMID 21599003)

Effects on cell and tissue processes:
- [clorprenaline results in increased activity of ADRB2 protein] which results in increased positive regulation of CREB transcription factor activity, in HEK293 Cells (PMID 34601065)
